# AKAP1-MAATS1-MYCBP-PRKAR2B complex

Organism: Homo sapiens
Source: CORUM
Cell line: HeLa cells
Purification: coimmunoprecipitation; fluorescence microscopy
Reference: PMID 12223483

Subunits (4):
- AKAP1 (A-kinase anchoring protein 1): A-kinase anchor protein 1, mitochondrial
- CFAP91 (cilia and flagella associated protein 91): Cilia- and flagella-associated protein 91
- MYCBP (MYC binding protein): c-Myc-binding protein
- PRKAR2B (protein kinase cAMP-dependent type II regulatory subunit beta): cAMP-dependent protein kinase type II-beta regulatory subunit

Synonyms: AAT1-AMY1-AKAP149-RII-beta complex
